Organism: Homo sapiens

Components:
- HAS3 (Hyaluronan synthase 3, UniProt O00219)

EC: 2.4.1.212
Rhea reactions: RHEA:12528, RHEA:20465
Evidence: physical interaction evidence used in manual assertion (ECO:0000353); intact:EBI-16628904
References: PMID 25795779, PMID 26474840

Complex: HAS3 hyaluronan biosynthesis complex
Complex Portal accession: CPX-8423
Also called: HAS complex; HAS3-HAS3 UDP-N-acetylglucosamine transferase complex

Glycosyltransferase required for the elongation of hyaluronan, a glycosaminoglycan present in the pericellular and extracellular matrix. Has enzyme complex catalyze the alternating transfer of UDP-alpha-D-glucuronate(3-) (CHEBI:58052) in beta 1-3 linkage to N-acetylglucosamine and UDP-N-acetyl-alpha-D-glucosamine(2-) (CHEBI:57705) in beta 1-4 linkage to glucuronic acid. The combination of HAS enzymes and the cellular environment have specific effects on Hyaluronan biosynthesis.

Properties: The domain for HAS homo- and heteromeric formation is located close to the N-terminal part of the enzymes but there is at least one other binding domain between the HAS polypeptides that resides outside of the N-terminal region, closer to the C-terminal.

Gene Ontology: hyaluronan synthase activity (GO:0050501); hyaluronan biosynthetic process (GO:0030213); UDP-N-acetylglucosamine transferase complex (GO:0043541); Golgi apparatus (GO:0005794); plasma membrane (GO:0005886)